A KEGG ortholog group

[Reactions catalysed]
ATP + Psilocin <=> ADP + Psilocybin (R08480)
ATP + 4-Hydroxytryptamine <=> ADP + Norbaeocystin (R11933)

[Pathways]
Indole alkaloid biosynthesis (map00901)
Metabolic pathways (map01100)
Biosynthesis of secondary metabolites (map01110)

[Modules]
Psilocybin biosynthesis, tryptophan => psilocybin (M00962)

[Functional classification]
Enzymes > 2. Transferases > 2.7  Transferring phosphorus-containing groups > 2.7.1  Phosphotransferases with an alcohol group as acceptor > 2.7.1.222  this ortholog

This ortholog is 4-hydroxytryptamine kinase.
KEGG ortholog K22435
Symbol: PSIK
EC: 2.7.1.222

[Cross-references]
COG: COG4857

[References]
Fricke J et al. Enzymatic Synthesis of Psilocybin. Angew Chem Int Ed Engl 56:12352-12355 (2017) doi:10.1002/anie.201705489
